Pathway figure: PI3K/AKT/mTOR and the RAS/RAF/MEK/MAPK pathways
Paper: Molecular characterization and targeted therapeutic approaches in breast cancer. Angela Toss, et al. Breast Cancer Res. 2015;17(1):60. PMC4407294, F1
Text mining of the figure suggests these Homo sapiens genes: PTEN, FOXO1, TSC2, TSC1, GSK3B, GSK3A, RHEB

Caption: The PI3K/AKT/mTOR and the RAS/RAF/MEK/MAPK pathways. Phosphoinositide 3-kinase (PI3K) is a cytoplasmic lipid and protein kinase recruited to the membrane by activated growth factor receptors, including human epidermal growth factor receptor 2 (HER2), epidermal growth factor receptor (EGFR), and insulin-like growth factor 1 (IGF-1R). PI3K phosphorylates the 3′-hydroxyl group of phosphoinositides to produce phoshatidylinositol-3,4,5-trisphosphate (PIP3), which is a second messenger that signals through AKT to activate several enzymes, kinases, and transcription factors, including mammalian target of rapamycin (mTOR). The RAS/RAF/MEK/MAPK pathway converges with the PI3K/AKT pathway and is now recognized as an alternative in mTOR activation. On the other hand, phosphatase and tensin homolog (PTEN) catalyzes PIP3 dephosphorylation, acting as a negative regulator of its activity. In parallel with activation of growth factor receptors, estrogens can activate nuclear estrogen receptors (ERs) (genomic pathway) or ERs on the membrane (non-genomic pathway). Membrane-associated ER binds to PI3K and activates molecules such as AKT and RAS, crosstalking with the growth factor signaling pathways. Erk1/2, extracellular-signal-regulated kinase 1/2; FOXO1, Forkhead box protein O1; MEK1/2, MAPK/Erk kinase 1/2; PIP, phosphatidylinositol phosphate; Raf, murine sarcoma viral oncogene homolog; Ras, rat sarcoma viral oncogene homolog; RHEB, Ras homolog enriched in brain; RTK, receptor tyrosine kinase; TSC1/2, tuberous sclerosis proteins 1 and 2.
